# src-like-adapter
KEGG ortholog K23698
Symbol: SLA

Functional classification
  KEGG Orthology (KO) > Brite Hierarchies > Protein families: signaling and cellular processes > Domain-containing proteins not elsewhere classified
  Domain-containing proteins not elsewhere classified > Src homology (SH) domain-containing proteins > Signal transducing adaptor proteins

Genes in model organisms
  Homo sapiens (human): SLA, SLA2
  Mus musculus (house mouse): Sla, Sla2
  Rattus norvegicus (rat): Sla, Sla2
  Danio rerio (zebrafish): sla2a, sla1b, sla2b, sla1a

Cross-references
  GO: 0005070

References
  Angrist M et al. Chromosomal localization of the mouse Src-like adapter protein (Slap) gene and its putative human homolog SLA. Genomics 30:623-5 (1995) PMID:8825655
  Holland SJ et al. Functional cloning of Src-like adapter protein-2 (SLAP-2), a novel inhibitor of antigen receptor signaling. J Exp Med 194:1263-76 (2001) doi:10.1084/jem.194.9.1263
